Flrt2 (MGI:MGI:3603594)
Organism: Mus musculus
Type: Gene Ontology causal activity model

Annotated activities:
- Flrt2 has chemorepellent activity; occurs in hippocampus; occurs in neuron [direct assay: PMID 21673655]
- Flrt2 acts causally upstream of or within regulation of neuron migration [genetic interaction: PMID 21673655]
- Flrt2 acts causally upstream of or within axon guidance [genetic interaction: PMID 21673655]
- Flrt2 has protein binding; input Unc5d [physical interaction: PMID 21673655]
Other statements:
- Flrt2 (located in extracellular region) [direct assay: PMID 21673655]